Automatic matches of the figure's words to Homo sapiens gene names (unchecked): EGFR, GSK3B, DNMT1, NEDD4, SAV1, CTNNB1, MST1, LATS1, LATS2, CUL7, MTOR, MIR4262, IKBKE, AMOTL2, HDAC9, CBX7, TEAD1, GSC

Caption: Modulations of Hippo signaling in gliomas.
Paper: Hippo Signaling Pathway in Gliomas. Konstantin Masliantsev, et al. Cells. 2021 Jan;10(1):184. PMC7831924, F2
Pathway figure: Modulations of Hippo signaling in gliomas
